Category: trachea
Organism: Homo sapiens
Source: TFcensus, tissue

Members (25):
- ATF3, BHLHE40, CCR7, EGR1, EHF, ELF3, ELF5, FOS, FOSB, FOSL1, FOXC1, HOXB2, KLF4, KLF5, MECOM, MEIS1, NFIB, NR4A2, PRRX1, SMAD3, SOX10, SOX4, SOX9, TP63, XBP1